EC 3.1.1, Carboxylic ester hydrolases (SABIO-RK enzyme)
Class: Hydrolases > Acting on ester bonds > Carboxylic ester hydrolases

Reactions measured:
- H2O + Poly-beta-hydroxybutyrate <-> ((R)-3-Hydroxybutanoyl)(n-2) + (R)-3-((R)-3-Hydroxybutanoyloxy)butanoate
- OH- + 4-Sulfolactone <-> 2-Maleylacetate + HSO3-
- H2O + Ecgonine methyl ester <-> Methanol + Ecgonine
- H2O + Valacyclovir <-> L-Valine + Acyclovir
- H2O + Valganciclovir <-> L-Valine + Ganciclovir
- H2O + p-Nitrophenyl butyrate <-> Butanoate + p-Nitrophenol
- H2O + 2-Hydroxy-6-oxohexa-2,4-dienoate <-> Formate + 2-Hydroxy-2,4-pentadienoate
- H2O + 2-Hydroxy-6-oxo-6-methyl-2,4-dienoate <-> Acetate + 2-Hydroxy-2,4-pentadienoate
- H2O + 2-Hydroxy-6-oxo-6-ethyl-2,4-dienoate <-> Propanoate + 2-Hydroxy-2,4-pentadienoate
- H2O + 2-Hydroxy-6-oxo-6-isopropyl-2,4-dienoate <-> 2-Hydroxy-2,4-pentadienoate + Isobutanoate
- H2O + 2-Hydroxy-5-methyl-6-oxo-2,4-dienoate <-> Formate + 2-Hydroxy-2,4-hexadienoate
- H2O + p-Nitrophenyl acetate <-> Acetate + p-Nitrophenol
- H2O + p-Nitrophenyl propionate <-> Propanoate + p-Nitrophenol
- H2O + p-Nitrophenyl valerate <-> Pentanoate + p-Nitrophenol
- H2O + p-Nitrophenyl caproate <-> Hexanoate + p-Nitrophenol
- H2O + p-Nitrophenyl octanoate <-> Octanoate + p-Nitrophenol
- H2O + Tributyrin <-> Butanoate + Dibutyrylglycerol
- H2O + Trioleoylglycerol <-> Oleate + Dioleoylglycerol
- H2O + Flutamide <-> Isobutanoate + 4-Nitro-3-trifluoromethyl-phenylamine
- H2O + Phenacetin <-> Acetate + p-Phenetidine
- H2O + Rifampicin <-> Acetate + 25-Deacetylrifampicin
- H2O + 1-Stearoyl-2-arachidonoyl-sn-glycerol <-> Stearate + 2-Arachidonoylglycerol
- H2O + Phenylacetic acid <-> Acetate + Phenol
- H2O + Methylbenzoate <-> Methanol + Benzoate
- H2O + n Poly(epsilon-caprolactone) <-> 6-Hydroxyhexanoate + n-1 Poly(epsilon-caprolactone)
- H2O + Polyester polyurethane <-> Unknown
- H2O + p-Nitrophenyl dodecanoate <-> Dodecanoate + p-Nitrophenol
- H2O + 3-[4-(Benzyloxy)-3-methoxyphenyl]-3-hydroxy-2-(2-methoxyphenoxy)propyl(methyl-4-O-methyl-alpha-D-glucopyranosid)uronate <-> 3-[4-(Benzyloxy)-3-methoxyphenyl]-3-hydroxy-2-(2-methoxyphenoxy)propanol + Methyl 4-O-methyl-alpha-D-glucopyranosiduronic acid
- H2O + Methyl salicylate <-> Methanol + Salicylate
- H2O + Lovastatin <-> H+ + Monacolin J + 2-Methylbutanoate
- Lovastatin + Lovastatin esterase <-> Enzyme-ligand complex
- Simvastatin + Lovastatin esterase <-> Enzyme-ligand complex
- H2O + Acetyl-CoA <-> Coenzyme A + Acetate
- H2O + Propanoyl-CoA <-> Coenzyme A + Propanoate
- H2O + Malonyl-CoA <-> Coenzyme A + Malonate
- H2O + 2-Methylpropanoyl-CoA <-> Coenzyme A + Isobutanoate
- H2O + 3-Methylbutanoyl-CoA <-> Coenzyme A + Isovaleric acid
- H2O + Benzoyl-CoA <-> Coenzyme A + Benzoate
- H2O + Decanoyl-CoA <-> Coenzyme A + Decanoate
- H2O + Lauroyl-CoA <-> Coenzyme A + Dodecanoate
- H2O + Palmitoyl-CoA <-> Coenzyme A + Palmitate
- H2O + Arachidonyl-CoA <-> Coenzyme A + Arachidonate
- H2O + Demethylmycophenolyl-CoA <-> Coenzyme A + Demethylmycophenolic acid
- H2O + Mycophenolyl-CoA <-> Coenzyme A + Mycophenolic acid